MNXR161142: Phospholipid: diacylglycerol acyltransferase (20:5(5Z,8Z,11Z,14Z,17Z)/20:5(5Z,8Z,11Z,14Z,17Z)/18:3(6Z,9Z,12Z))

Reaction: 1,2-Diacyl-sn-glycerol(20:5(5Z,8Z,11Z,14Z,17Z)/20:5(5Z,8Z,11Z,14Z,17Z)) + Phosphatidylethanolamine(18:0/18:3(6Z,9Z,12Z)) = Triacylglycerol (20:5(5Z,8Z,11Z,14Z,17Z)/20:5(5Z,8Z,11Z,14Z,17Z)/18:3(6Z,9Z,12Z)) + 1-octadecanoyl-sn-glycero-3-phosphoethanolamine
Not balanced or not checked.

The same reaction in each source database:
- BiGG PLDAGAT_EPA_EPA_GLNA_PE_12_c (Phospholipid: diacylglycerol acyltransferase (20:5(5Z,8Z,11Z,14Z,17Z)/20:5(5Z,8Z,11Z,14Z,17Z)/18:3(6Z,9Z,12Z))): 1-Acyl-sn-glycero-3-phosphoethanolamine (n-C18:0) + Triacylglycerol (20:5(5Z,8Z,11Z,14Z,17Z)/20:5(5Z,8Z,11Z,14Z,17Z)/18:3(6Z,9Z,12Z)) = 1,2-Diacyl-sn-glycerol(20:5(5Z,8Z,11Z,14Z,17Z)/20:5(5Z,8Z,11Z,14Z,17Z)) + Phosphatidylethanolamine(18:0/18:3(6Z,9Z,12Z))
